# Ear2
Organism: Mus musculus
Protein name: Eosinophil cationic protein 2

Receptors in cell-cell communication lists:
- G3X8Y8: listed by OmniPath ligrecextra; stimulation; PMID 18195069